Caption: Plausible reaction pathway.
Paper: Bromide-assisted chemoselective Heck reaction of 3-bromoindazoles under high-speed ball-milling conditions: synthesis of axitinib. Jingbo Yu, et al. Beilstein J Org Chem. 2018;14:786-795. PMC5905281, S4
Pathway figure: Plausible reaction pathway
